Relations of Homo sapiens KCNJ5-AS1 in Comparative Toxicogenomics Database, through Pathway Commons

KCNJ5-AS1 is affected by 17beta-estradiol [PMID 23019147]; N(alpha)-methyl-L-tryptophan [PMID 31054353]; S-(1,2-dichlorovinyl)-L-cysteine [PMID 35811015]; benzo[a]pyrene [PMID 27901495]; benzo[e]pyrene [PMID 30157460]; cisplatin [PMID 27392435]; genistein [PMID 23019147]; iron dichloride [PMID 35984750]; lipopolysaccharide [PMID 35811015]; methapyrilene [PMID 30157460]; nickel atom [PMID 24768652, 25583101]; rotenone [PMID 29955902]; valproic acid [PMID 29154799].